Pathway: Biosynthesis of secondary metabolites (part 12 of 29)
KEGG reference pathway map01110

Petrobactin biosynthesis, spermidine => petrobactin (module M01060):
4. New starting compound: Spermidine + Citrate => N-Citryl-spermidine. Reaction R12596: Spermidine + Citrate + ATP <=> N-Citryl-spermidine + AMP + Diphosphate [EC 6.3.2.-]. Catalysed by spermidine-citrate ligase (asbA, K24108).
5. N-Citryl-spermidine => N8,N'8-Citryl-bis(spermidine). Reaction R12598: N-Citryl-spermidine + Spermidine + ATP <=> N8,N'8-Citryl-bis(spermidine) + AMP + Diphosphate [EC 6.3.2.-]. Catalysed by 3,4-dihydroxybenzoyl-citryl-spermidine/N-citryl-spermidine--spermidine ligase (asbB, K24109).
6. N8,N'8-Citryl-bis(spermidine) => N1-(3,4-Dihydroxybenzoyl)-N8,N'8-citryl-bis(spermidine). Reaction R12600: N8,N'8-Citryl-bis(spermidine) + 3,4-Dihydroxybenzoyl-[aryl-carrier protein] <=> N1-(3,4-Dihydroxybenzoyl)-N8,N'8-citryl-bis(spermidine) + Aryl-carrier protein. Catalysed by petrobactin synthase (asbE, K24112).
7. From the product of step 4: N-Citryl-spermidine + 3,4-Dihydroxybenzoyl-[aryl-carrier protein] => N1-(3,4-Dihydroxybenzoyl)-N8-citryl spermidine. Reaction R12597: N-Citryl-spermidine + 3,4-Dihydroxybenzoyl-[aryl-carrier protein] <=> N1-(3,4-Dihydroxybenzoyl)-N8-citryl spermidine + Aryl-carrier protein. Catalysed by petrobactin synthase (asbE, K24112).
8. N1-(3,4-Dihydroxybenzoyl)-N8-citryl spermidine => N1-(3,4-Dihydroxybenzoyl)-N8,N'8-citryl-bis(spermidine). Reaction R12599: N1-(3,4-Dihydroxybenzoyl)-N8-citryl spermidine + Spermidine + ATP <=> N1-(3,4-Dihydroxybenzoyl)-N8,N'8-citryl-bis(spermidine) + AMP + Diphosphate [EC 6.3.2.-]. Catalysed by 3,4-dihydroxybenzoyl-citryl-spermidine/N-citryl-spermidine--spermidine ligase (asbB, K24109).
9. N1-(3,4-Dihydroxybenzoyl)-N8,N'8-citryl-bis(spermidine) => Petrobactin. Reaction R12601: N1-(3,4-Dihydroxybenzoyl)-N8,N'8-citryl-bis(spermidine) + 3,4-Dihydroxybenzoyl-[aryl-carrier protein] <=> Petrobactin + Aryl-carrier protein. Catalysed by petrobactin synthase (asbE, K24112).

Deferoxamine biosynthesis, lysine => deferoxamine E/B (module M01053):
1. L-Lysine <=> Cadaverine. Reaction R00462: L-Lysine <=> Cadaverine + CO2 [EC 4.1.1.18]. Catalysed by lysine decarboxylase (ldcC, cadA, K01582); lysine decarboxylase (desA, bibA, K28682).
2. Cadaverine => N-Hydroxycadaverine. Reaction R13598: Cadaverine + FADH2 + Oxygen <=> N-Hydroxycadaverine + FAD + H2O [EC 1.14.13.-]. Catalysed by putrescine/cadaverine/1,3-diaminopropane N-hydroxylase (alcA, pubA, K27501).
3. N-Hydroxycadaverine => N1-Hydroxy-N1-succinylcadaverine. Reaction R13599: N-Hydroxycadaverine + Succinyl-CoA <=> N1-Hydroxy-N1-succinylcadaverine + CoA [EC 2.3.1.-]. Catalysed by hydroxycadaverine acyltransferase (desC, K28683).
4. N1-Hydroxy-N1-succinylcadaverine => Desferrioxamine G1. Reaction R13601: 3 N1-Hydroxy-N1-succinylcadaverine + ATP <=> Desferrioxamine G1 + Diphosphate + AMP + H2O [EC 6.3.2.-]. Catalysed by desferrioxamine E synthetase (desD, K28684).
5. Desferrioxamine G1 => Desferrioxamine E. Reaction R13602: Desferrioxamine G1 + ATP <=> Desferrioxamine E + Diphosphate + AMP [EC 2.3.1.-]. Catalysed by desferrioxamine E synthetase (desD, K28684).
6. From the product of step 2: N-Hydroxycadaverine => N-Hydroxy-N-acetylcadaverine. Reaction R13600: N-Hydroxycadaverine + Acetyl-CoA <=> N-Hydroxy-N-acetylcadaverine + CoA. Catalysed by hydroxycadaverine acyltransferase (desC, K28683).
7. N-Hydroxy-N-acetylcadaverine + N1-Hydroxy-N1-succinylcadaverine => Deferoxamine. Reaction R13603: N-Hydroxy-N-acetylcadaverine + 2 N1-Hydroxy-N1-succinylcadaverine + ATP <=> Deferoxamine + Diphosphate + AMP + H2O.

Staphyloxanthin biosynthesis, bacteria, farnesyl-PP => staphyloxanthin (module M01038):
1. trans,trans-Farnesyl diphosphate <=> Presqualene diphosphate. Reaction R00702 (FDFT1, crtM), as in step 1 of module M00102.
2. Presqualene diphosphate <=> 4,4'-Diapophytoene. Reaction R09793: Presqualene diphosphate <=> 4,4'-Diapophytoene + Diphosphate [EC 2.5.1.96]. Catalysed by 4,4'-diapophytoene synthase (crtM, K10208).
3. 4,4'-Diapophytoene <=> 4,4'-Diaponeurosporene. Reaction R07653: 4,4'-Diapophytoene + 3 FAD <=> 4,4'-Diaponeurosporene + 3 FADH2 [EC 1.3.8.2]. Catalysed by 4,4'-diapophytoene desaturase (crtN, K10209).
4. 4,4'-Diaponeurosporene => 4,4'-Diaponeurosporen-4-al. Reaction R09727: 4,4'-Diaponeurosporene + 2 Reduced acceptor + 2 Oxygen <=> 4,4'-Diaponeurosporen-4-al + 2 Acceptor + 3 H2O [EC 1.14.99.44]. Catalysed by diapolycopene oxygenase (crtP, K10210).
5. 4,4'-Diaponeurosporen-4-al => 4,4'-Diaponeurosporenic acid. Reaction R09728: 4,4'-Diaponeurosporen-4-al + Reduced acceptor + Oxygen <=> 4,4'-Diaponeurosporenic acid + Acceptor + H2O [EC 1.2.99.-]. Catalysed by 4,4'-diapolycopenoate synthase / 4,4'-diaponeurosporenal dehydrogenase (crtNc, aldH, K25072); diapolycopene oxygenase (crtP, K10210).
6. Reaction R07655: 4,4'-Diaponeurosporenic acid <=> Glucosyl-4,4'-diaponeurosporenoate [EC 2.4.1.-]. Catalysed by 4,4'-diaponeurosporenoate glycosyltransferase (crtQ, K10211).
7. Reaction R07656: Glucosyl-4,4'-diaponeurosporenoate <=> Staphyloxanthin [EC 2.3.1.-]. Catalysed by glycosyl-4,4'-diaponeurosporenoate acyltransferase (crtO, K10212).

Strychnine biosynthesis, geissoschizine => strychnine (module M00980):
1. (19E)-Geissoschizine <=> 3,17-Didehydrostemmadenine. Reaction R13342 (GO), as in step 1 of module M00965.
2. 3,17-Didehydrostemmadenine <=> 17-Dehydropreakuammicine. Reaction R13329: 3,17-Didehydrostemmadenine <=> 17-Dehydropreakuammicine + H+ [EC 1.14.19.80]. Catalysed by (19E)-geissoschizine oxidase (GO, K27780).
3. 17-Dehydropreakuammicine <=> Norfluorocurarine. Reaction R13330: 17-Dehydropreakuammicine + H2O <=> Norfluorocurarine + Methanol + CO2 [EC 3.1.1.123]. Catalysed by dehydropreakuammicine esterase (NS, K27781).
4. Norfluorocurarine <=> 18-Hydroxynorfluorocurarine. Reaction R13332: Norfluorocurarine + [Reduced NADPH---hemoprotein reductase] + Oxygen <=> 18-Hydroxynorfluorocurarine + [Oxidized NADPH---hemoprotein reductase] + H2O [EC 1.14.14.188]. Catalysed by norfluorocurarine 18-hydroxylase (NO, K27782).
5. 18-Hydroxynorfluorocurarine <=> Wieland-Gumlich aldehyde. Reaction R13333: 18-Hydroxynorfluorocurarine + NADPH + H+ <=> Wieland-Gumlich aldehyde + NADP+ [EC 1.5.1.57]. Catalysed by 18-hydroxynorfluorocurarine reductase (WS, K27783).
6. Wieland-Gumlich aldehyde <=> Prestrychnine. Reaction R13334: Wieland-Gumlich aldehyde + Malonyl-CoA <=> Prestrychnine + CoA [EC 2.3.1.325]. Catalysed by 17,18-epoxy-17-hydroxycur-19-ene N-malonyltransferase (AT, K27784).
7. Prestrychnine => Strychnine. Reaction R13336: Prestrychnine <=> Strychnine + CO2 + H2O. Non-enzymatic.

Aetokthonotoxin biosynthesis, tryptophan => aetokthonotoxin (module M01073):
1. L-Tryptophan => 5-Bromo-L-tryptophan. Reaction R13631: L-Tryptophan + NADPH + Bromide + Oxygen + H+ <=> 5-Bromo-L-tryptophan + NADP+ + 2 H2O [EC 1.14.19.82]. Catalysed by tryptophan 5-brominase (NADPH) (aetF, K28723); tryptophan 5-brominase (NADPH) (sktB, K28724).
2. 5-Bromo-L-tryptophan => 5,7-Dibromo-L-tryptophan. Reaction R13744: 5-Bromo-L-tryptophan + NADPH + Bromide + Oxygen + H+ <=> 5,7-Dibromo-L-tryptophan + NADP+ + 2 H2O. Catalysed by tryptophan 5-brominase (NADPH) (aetF, K28723).
3. 5,7-Dibromo-L-tryptophan => 5,7-Dibromoindole-3-carbonitrile. Reaction R13747: 5,7-Dibromo-L-tryptophan + Oxygen <=> 5,7-Dibromoindole-3-carbonitrile + Glycolate + H2O. Catalysed by 5,7-dibromoindole-3-carbonitrile synthase (aetD, K29228).
4. From the product of step 1: 5-Bromo-L-tryptophan => 5-Bromoindole. Reaction R13745: 5-Bromo-L-tryptophan + H2O <=> 5-Bromoindole + Pyruvate + Ammonia [EC 4.1.99.-]. Catalysed by 5-bromo-tryptophanase (aetE, K29229).
5. 5-Bromoindole => 2,3,5-Tribromoindole. Reaction R13746: 5-Bromoindole + 2 Bromide + 2 FADH2 + 2 Oxygen + 2 H+ <=> 2,3,5-Tribromoindole + 2 FAD + 4 H2O [EC 1.14.19.-]. Catalysed by 5-bromoindole 2,3-dibrominase (aetA, K29230).
6. Reaction R13748: 5,7-Dibromoindole-3-carbonitrile + 2,3,5-Tribromoindole <=> Aetokthonotoxin. Catalysed by aetokthonotoxin synthase (aetB, K29231).

Fusarinine C biosynthesis, ornithine => fusarinine C (module M01071):
1. Reaction R13751: (R)-Mevalonate <=> Mevalonyl-CoA. Catalysed by mevalonyl-CoA ligase (SIDI, K22149).
2. Mevalonyl-CoA => Anhydromevalonyl-CoA. Reaction R13752: Mevalonyl-CoA <=> Anhydromevalonyl-CoA + H2O. Catalysed by mevalonyl-CoA hydratase (SIDH, K22150).
3. New starting compound: L-Ornithine => N5-Hydroxy-L-ornithine. Reaction R10790: L-Ornithine + NADH + H+ + Oxygen <=> N5-Hydroxy-L-ornithine + NAD+ + H2O [EC 1.14.13.196]. Catalysed by L-ornithine N5-monooxygenase (pvdA, SIDA, K10531). Alternatively: Reaction R10789: L-Ornithine + NADPH + H+ + Oxygen <=> N5-Hydroxy-L-ornithine + NADP+ + H2O [EC 1.14.13.195, 1.14.13.196]. Catalysed by L-ornithine N5-monooxygenase (pvdA, SIDA, K10531).
4. Anhydromevalonyl-CoA + N5-Hydroxy-L-ornithine => N5-Anhydromevalonyl-N5-hydroxy-L-ornithine. Reaction R13753: N5-Hydroxy-L-ornithine + Anhydromevalonyl-CoA <=> N5-Anhydromevalonyl-N5-hydroxy-L-ornithine + CoA [EC 2.3.1.-]. Catalysed by N5-hydroxy-L-ornithine N5-transacylase (SIDF, K22151).
5. N5-Anhydromevalonyl-N5-hydroxy-L-ornithine => Fusarinine C. Reaction R13754: 3 N5-Anhydromevalonyl-N5-hydroxy-L-ornithine <=> Fusarinine C. Catalysed by fusarinine C synthase (SIDD, K22152).

Guanitoxin biosynthesis, arginine => guanitoxin (module M01067):
1. L-Arginine => (2S,4S)-4-Hydroxy-L-arginine. Reaction R13739: L-Arginine + Oxygen <=> (2S,4S)-4-Hydroxy-L-arginine [EC 1.14.-.-]. Catalysed by L-arginine 4-hydroxylase (gntB, K29190).
2. (2S,4S)-4-Hydroxy-L-arginine => L-Enduracididine. Reaction R13740: (2S,4S)-4-Hydroxy-L-arginine <=> L-Enduracididine + H2O [EC 4.2.1.-]. Catalysed by 4-hydroxy-L-arginine cyclase (gntC, K29191).
3. L-Enduracididine => (3S)-3-Hydroxy-L-enduracididine. Reaction R10413: L-Enduracididine + 2-Oxoglutarate + Oxygen <=> (3S)-3-Hydroxy-L-enduracididine + Succinate + CO2 [EC 1.14.11.40]. Enzyme: enduracididine beta-hydroxylase.
4. Reaction R13741: (3S)-3-Hydroxy-L-enduracididine <=> Preguanitoxin. Catalysed by 3-hydroxy-L-enduracididine aldolase (gntG, K29192); guanitoxin biosynthesis transaminase (gntE, K29193); guanitoxin biosynthesis N-methyltransferase (gntF, K29194).
5. Preguanitoxin => Preguanitoxin N-oxide. Reaction R13742: Preguanitoxin + Oxygen + NADPH + H+ <=> Preguanitoxin N-oxide + NADP+ + H2O [EC 1.14.13.-]. Catalysed by preguanitoxin N-hydroxylase (gntA, K29195).
6. Reaction R13743: Preguanitoxin N-oxide <=> Anatoxin a(s). Catalysed by preguanitoxin-N-oxide kinase (gntI, K29196); guanitoxin biosynthesis O-methyltransferase (gntJ, K29197).

Ergothioneine biosynthesis, bacteria, histidine => ergothioneine (module M01062):
1. L-Glutamate + L-Cysteine => gamma-L-Glutamyl-L-cysteine. Reaction R00894: ATP + L-Glutamate + L-Cysteine <=> ADP + Orthophosphate + gamma-L-Glutamyl-L-cysteine [EC 6.3.2.2]. Catalysed by glutamate---cysteine ligase (gshA, egtA, K01919).
2. New starting compound: L-Histidine => Hercynine. Reaction R01169: L-Histidine + 3 S-Adenosyl-L-methionine + H+ <=> Hercynine + 3 S-Adenosyl-L-homocysteine [EC 2.1.1.44]. Catalysed by L-histidine Nalpha-methyltransferase (egtD, K18911); L-histidine Nalpha-methyltransferase / hercynylcysteine S-oxide synthase (EGT1, K20246).
3. gamma-L-Glutamyl-L-cysteine + Hercynine => gamma-L-Glutamyl-S-(hercyn-2-yl)-L-cysteine S-oxide. Reaction R11013: Hercynine + gamma-L-Glutamyl-L-cysteine + Oxygen <=> gamma-L-Glutamyl-S-(hercyn-2-yl)-L-cysteine S-oxide + H2O [EC 1.14.99.50]. Catalysed by gamma-glutamyl hercynylcysteine S-oxide synthase (egtB, K18912).
4. gamma-L-Glutamyl-S-(hercyn-2-yl)-L-cysteine S-oxide => S-(Hercyn-2-yl)-L-cysteine S-oxide. Reaction R11021: gamma-L-Glutamyl-S-(hercyn-2-yl)-L-cysteine S-oxide + H2O <=> S-(Hercyn-2-yl)-L-cysteine S-oxide + L-Glutamate [EC 3.5.1.118]. Catalysed by gamma-glutamyl hercynylcysteine S-oxide hydrolase (egtC, K07008).
5. S-(Hercyn-2-yl)-L-cysteine S-oxide => Ergothioneine. Reaction R11023: S-(Hercyn-2-yl)-L-cysteine S-oxide + Reduced acceptor <=> Ergothioneine + Pyruvate + Ammonia + Acceptor [EC 4.4.1.36]. Catalysed by hercynylcysteine S-oxide lyase (egtE, K18913); hercynylcysteine S-oxide lyase (EGT2, K20247).

Ferricrocin biosynthesis, ornithine => ferricrocin (module M01070):
1. L-Ornithine => N5-Hydroxy-L-ornithine. Reaction R10789 (pvdA), as in step 3 of module M01071.
2. N5-Hydroxy-L-ornithine => N5-Acetyl-N5-hydroxy-L-ornithine. Reaction R13749: N5-Hydroxy-L-ornithine + Acetyl-CoA <=> N5-Acetyl-N5-hydroxy-L-ornithine + CoA [EC 2.3.1.-]. Catalysed by N5-hydroxyornithine acetyltransferase (SIDL, K22884).
3. N5-Acetyl-N5-hydroxy-L-ornithine => Ferricrocin. Reaction R13750: 3 N5-Acetyl-N5-hydroxy-L-ornithine + 2 Glycine + L-Serine <=> Ferricrocin. Catalysed by ferricrocin synthase (SIDC, K22148).

Further reactions:
Reaction R06466: (S)-2,3-Epoxysqualene <=> Lupeol [EC 5.4.99.41]. Catalysed by lupeol synthase 2 (LUP2, K15815); lupeol synthase 1 (LUP1, K15816); lupeol synthase (LUS, K20659).
Reaction R09476: (S)-2,3-Epoxysqualene <=> Taraxerol [EC 5.4.99.35]. Catalysed by taraxerol synthase (M2, K15819).
Reaction R09688: (S)-2,3-Epoxysqualene <=> Cucurbitadienol [EC 5.4.99.33]. Catalysed by cucurbitadienol synthase (CPQ, K15812).
Cucurbitadienol <=> 11-Oxocucurbitadienol. Reaction R12007: Cucurbitadienol + 2 [Reduced NADPH---hemoprotein reductase] + 2 Oxygen <=> 11-Oxocucurbitadienol + 2 [Oxidized NADPH---hemoprotein reductase] + 3 H2O [EC 1.14.14.71]. Catalysed by cucurbitadienol 11-hydroxylase / 11-oxocucurbitadienol 20-hydroxylase (CYP87D18_20, K25060).
11-Oxocucurbitadienol <=> 11-Carbonyl-20beta-hydroxycucurbitadienol. Reaction R12831: 11-Oxocucurbitadienol + [Reduced NADPH---hemoprotein reductase] + Oxygen <=> 11-Carbonyl-20beta-hydroxycucurbitadienol + [Oxidized NADPH---hemoprotein reductase] + H2O [EC 1.14.14.-]. Catalysed by cucurbitadienol 11-hydroxylase / 11-oxocucurbitadienol 20-hydroxylase (CYP87D18_20, K25060).
11-Carbonyl-20beta-hydroxycucurbitadienol <=> 11-Carbonyl-2beta,20beta-dihydroxycucurbitadienol. Reaction R12832: 11-Carbonyl-20beta-hydroxycucurbitadienol + [Reduced NADPH---hemoprotein reductase] + Oxygen <=> 11-Carbonyl-2beta,20beta-dihydroxycucurbitadienol + [Oxidized NADPH---hemoprotein reductase] + H2O [EC 1.14.14.-]. Catalysed by 11-carbonyl-20beta-hydroxycucurbitadienol 2-hydroxylase (CYP81Q59, K25488).
Cucurbitadienol <=> 19-Hydroxycucurbitadienol. Reaction R12833: Cucurbitadienol + [Reduced NADPH---hemoprotein reductase] + Oxygen <=> 19-Hydroxycucurbitadienol + [Oxidized NADPH---hemoprotein reductase] + H2O [EC 1.14.14.-]. Catalysed by cucurbitadienol 19-hydroxylase (CYP88L2, K25486).
19-Hydroxycucurbitadienol <=> 19,25-Dihydroxycucurbitadienol. Reaction R12834: 19-Hydroxycucurbitadienol + [Reduced NADPH---hemoprotein reductase] + Oxygen <=> 19,25-Dihydroxycucurbitadienol + [Oxidized NADPH---hemoprotein reductase] + H2O [EC 1.14.14.-]. Catalysed by 19-hydroxycucurbitadienol 25-hydroxylase (CYP81Q58, K25487).
Reaction R09709: (S)-2,3-Epoxysqualene <=> Thalianol [EC 5.4.99.31]. Catalysed by thalianol synthase (THAS1, K15821).
Reaction R09913: (S)-2,3-Epoxysqualene <=> Marneral [EC 5.4.99.53]. Catalysed by marneral synthase (MRN1, K16207).
beta-Sitosterol <=> Stigmasterol. Reaction R07489: beta-Sitosterol + NADPH + H+ + Oxygen <=> Stigmasterol + NADP+ + 2 H2O [EC 1.14.19.41]. Catalysed by sterol 22-desaturase (CYP710A, K09832).
24-Methylenecholesterol <=> 24-epi-Campesterol. Reaction R11096: 24-Methylenecholesterol + NADPH + H+ <=> 24-epi-Campesterol + NADP+ [EC 1.3.1.-]. Catalysed by Delta24-sterol reductase (DHCR24, DWF1, K09828).
24-epi-Campesterol <=> Brassicasterol. Reaction R11097: 24-epi-Campesterol + NADPH + H+ + Oxygen <=> Brassicasterol + NADP+ + 2 H2O [EC 1.14.19.41]. Catalysed by sterol 22-desaturase (CYP710A, K09832).
Reaction R07427: Campesterol <=> Campest-4-en-3beta-ol.
Links Campest-4-en-3beta-ol and Campest-4-en-3-one. Reaction R07428: Campest-4-en-3beta-ol + NAD+ <=> Campest-4-en-3-one + NADH + H+.
Campest-4-en-3-one <=> 5alpha-Campestan-3-one. Reaction R07429: Campest-4-en-3-one + NADPH + H+ <=> 5alpha-Campestan-3-one + NADP+ [EC 1.3.1.22]. Catalysed by steroid 5-alpha-reductase (DET2, K09591).
Reaction R07466: 5alpha-Campestan-3-one <=> Campestanol.
Campestanol <=> 6-Deoxocathasterone. Reaction R07454: Campestanol + Oxygen + [Reduced NADPH---hemoprotein reductase] <=> 6-Deoxocathasterone + [Oxidized NADPH---hemoprotein reductase] + H2O [EC 1.14.14.178, 1.14.13.-]. Catalysed by steroid 22S-hydroxylase (CYP90B, DWF4, K09587); steroid 22S-hydroxylase (CYP724, D11, K12639).
6-Deoxocathasterone <=> 6-Deoxoteasterone. Reaction R07448: 6-Deoxocathasterone + Oxygen <=> 6-Deoxoteasterone + H2O [EC 1.14.-.-]. Catalysed by 3-epi-6-deoxocathasterone 23-monooxygenase (CYP90C1, ROT3, K12637); 3-epi-6-deoxocathasterone 23-monooxygenase (CYP90D1, K12638).
Reaction R07449: 6-Deoxoteasterone <=> 3-Dehydro-6-deoxoteasterone [EC 1.14.-.-]. Catalysed by steroid 3-oxidase (CYP90D2, D2, K09589).
6-Deoxoteasterone <=> 3-Dehydro-6-deoxoteasterone. Reaction R12965: 6-Deoxoteasterone + [Reduced NADPH---hemoprotein reductase] + Oxygen <=> 3-Dehydro-6-deoxoteasterone + [Oxidized NADPH---hemoprotein reductase] + 2 H2O [EC 1.14.19.79]. Catalysed by 3beta,22alpha-dihydroxysteroid 3-dehydrogenase (CYP90A1, CPD, K09588).
Links Campestanol and 6alpha-Hydroxycampestanol. Reaction R07467: Campestanol + Oxygen + Reduced acceptor <=> 6alpha-Hydroxycampestanol + H2O + Acceptor.
Reaction R07468: 6alpha-Hydroxycampestanol <=> 6-Oxocampestanol.
6-Oxocampestanol <=> Cathasterone. Reaction R07430: 6-Oxocampestanol + Oxygen + NADPH <=> Cathasterone + NADP+ + H2O [EC 1.14.13.-]. Catalysed by steroid 22S-hydroxylase (CYP90B, DWF4, K09587).
Cathasterone <=> Teasterone. Reaction R07431: Cathasterone + Oxygen + Reduced acceptor <=> Teasterone + H2O + Acceptor [EC 1.14.-.-]. Catalysed by 3-epi-6-deoxocathasterone 23-monooxygenase (CYP90C1, ROT3, K12637); 3-epi-6-deoxocathasterone 23-monooxygenase (CYP90D1, K12638).
Reaction R07444: Teasterone <=> 3-Dehydroteasterone [EC 1.14.-.-]. Catalysed by steroid 3-oxidase (CYP90D2, D2, K09589).
Reaction R07469: 3-Dehydroteasterone <=> Typhasterol.
Typhasterol <=> Castasterone. Reaction R07470: Typhasterol + NADPH + H+ + Oxygen <=> Castasterone + NADP+ + H2O [EC 1.14.-.-]. Catalysed by typhasterol/6-deoxotyphasterol 2alpha-hydroxylase (CYP92A6, K20623).
Castasterone <=> Brassinolide. Reaction R07471: Castasterone + [Reduced NADPH---hemoprotein reductase] + Oxygen <=> Brassinolide + [Oxidized NADPH---hemoprotein reductase] + 2 H2O [EC 1.14.14.180, 1.14.-.-]. Catalysed by brassinosteroid 6-oxygenase / brassinolide synthase (CYP85A2, BR6OX2, K12640); brassinosteroid 6-oxygenase / brassinolide synthase (CYP85A3, K25959).
trans,trans-Farnesyl diphosphate <=> Aristolochene. Reaction R02307: trans,trans-Farnesyl diphosphate <=> Aristolochene + Diphosphate [EC 4.2.3.9]. Catalysed by aristolochene synthase (ARI1, K14180).
trans,trans-Farnesyl diphosphate <=> delta-Cadinene. Reaction R02311: trans,trans-Farnesyl diphosphate <=> delta-Cadinene + Diphosphate [EC 4.2.3.13]. Catalysed by (+)-delta-cadinene synthase (CDN1, K14183); alpha-copaene/(+)-delta-cadinene synthase (TPS1, K22065).
trans,trans-Farnesyl diphosphate <=> ditrans,polycis-Polyprenyl diphosphate. Reaction R05556: trans,trans-Farnesyl diphosphate + n Isopentenyl diphosphate <=> ditrans,polycis-Polyprenyl diphosphate + n Diphosphate [EC 2.5.1.87]. Catalysed by ditrans,polycis-polyprenyl diphosphate synthase (DHDDS, RER2, K11778); dehydrodolichyl diphosphate syntase complex subunit NUS1 (NUS1, K19177).
trans,trans-Farnesyl diphosphate <=> di-trans,poly-cis-Undecaprenyl diphosphate. Reaction R06447: trans,trans-Farnesyl diphosphate + 8 Isopentenyl diphosphate <=> di-trans,poly-cis-Undecaprenyl diphosphate + 8 Diphosphate [EC 2.5.1.31]. Catalysed by undecaprenyl diphosphate synthase (uppS, K00806).
trans,trans-Farnesyl diphosphate <=> Vetispiradiene. Reaction R06523: trans,trans-Farnesyl diphosphate <=> Vetispiradiene + Diphosphate [EC 4.2.3.21]. Catalysed by vetispiradiene synthase (HVS, K14182).
Vetispiradiene <=> Solavetivol. Reaction R09576: Vetispiradiene + [Reduced NADPH---hemoprotein reductase] + Oxygen <=> Solavetivol + [Oxidized NADPH---hemoprotein reductase] + H2O [EC 1.14.14.151, 1.14.13.121]. Catalysed by premnaspirodiene oxygenase (CYP71D55, K15472).
Solavetivol <=> Solavetivone. Reaction R09577: Solavetivol + [Reduced NADPH---hemoprotein reductase] + Oxygen <=> Solavetivone + [Oxidized NADPH---hemoprotein reductase] + 2 H2O [EC 1.14.14.151, 1.14.13.121]. Catalysed by premnaspirodiene oxygenase (CYP71D55, K15472).
trans,trans-Farnesyl diphosphate <=> Amorpha-4,11-diene. Reaction R07630: trans,trans-Farnesyl diphosphate <=> Amorpha-4,11-diene + Diphosphate [EC 4.2.3.24]. Catalysed by amorpha-4,11-diene synthase (AMS1, K14178).
trans,trans-Farnesyl diphosphate <=> (1E,4S,5E,7R)-Germacra-1(10),5-dien-11-ol. Reaction R07647: trans,trans-Farnesyl diphosphate + H2O <=> (1E,4S,5E,7R)-Germacra-1(10),5-dien-11-ol + Diphosphate [EC 4.2.3.22]. Catalysed by germacradienol/geosmin synthase (cyc2, K10187).
(1E,4S,5E,7R)-Germacra-1(10),5-dien-11-ol <=> Geosmin. Reaction R09487: (1E,4S,5E,7R)-Germacra-1(10),5-dien-11-ol + H2O <=> Geosmin + Acetone [EC 4.1.99.16]. Catalysed by germacradienol/geosmin synthase (cyc2, K10187).
trans,trans-Farnesyl diphosphate <=> (+)-Germacrene A. Reaction R07649: trans,trans-Farnesyl diphosphate <=> (+)-Germacrene A + Diphosphate [EC 4.2.3.23]. Catalysed by germacrene-A synthase (GAS, K14179); alpha-muurolene/germacrene-A/gamma-muurolene/(+)-delta-cadinol synthase (COP3, K21927).
(+)-Germacrene A <=> Germacra-1(10),4,11(13)-trien-12-ol. Reaction R09549: (+)-Germacrene A + [Reduced NADPH---hemoprotein reductase] + Oxygen <=> Germacra-1(10),4,11(13)-trien-12-ol + [Oxidized NADPH---hemoprotein reductase] + H2O [EC 1.14.14.95, 1.14.13.123]. Catalysed by germacrene A oxidase (GAO, K15800).
Germacra-1(10),4,11(13)-trien-12-ol <=> Germacrene A acid. Reaction R09548: Germacra-1(10),4,11(13)-trien-12-ol + 2 [Reduced NADPH---hemoprotein reductase] + 2 Oxygen <=> Germacrene A acid + 2 [Oxidized NADPH---hemoprotein reductase] + 3 H2O [EC 1.14.14.95, 1.1.1.314]. Catalysed by germacrene A oxidase (GAO, K15800).
Germacrene A acid <=> Costunolide. Reaction R09575: Germacrene A acid + [Reduced NADPH---hemoprotein reductase] + Oxygen <=> Costunolide + [Oxidized NADPH---hemoprotein reductase] + 2 H2O [EC 1.14.14.150, 1.14.13.120]. Catalysed by costunolide synthase (CYP71BL2, K20561).
trans,trans-Farnesyl diphosphate <=> (+)-epi-Isozizaene. Reaction R07830: trans,trans-Farnesyl diphosphate <=> (+)-epi-Isozizaene + Diphosphate [EC 4.2.3.37]. Catalysed by epi-isozizaene synthase (eizS, K10156).
Links (+)-epi-Isozizaene and (5S)-Albaflavenol. Reaction R08851: (+)-epi-Isozizaene + 2 Reduced [2Fe-2S] ferredoxin + 2 H+ + Oxygen <=> (5S)-Albaflavenol + 2 Oxidized [2Fe-2S] ferredoxin + H2O [EC 1.14.15.39, 1.14.13.106]. Catalysed by epi-isozizaene 5-monooxygenase / beta-farnesene synthase (CYP170A, K12645).
Links (5S)-Albaflavenol and Albaflavenone. Reaction R08852: (5S)-Albaflavenol + 2 Reduced [2Fe-2S] ferredoxin + 2 H+ + Oxygen <=> Albaflavenone + 2 Oxidized [2Fe-2S] ferredoxin + 2 H2O [EC 1.14.15.39, 1.14.13.106]. Catalysed by epi-isozizaene 5-monooxygenase / beta-farnesene synthase (CYP170A, K12645).
Links (+)-epi-Isozizaene and (5R)-Albaflavenol. Reaction R08853: (+)-epi-Isozizaene + 2 Reduced [2Fe-2S] ferredoxin + 2 H+ + Oxygen <=> (5R)-Albaflavenol + 2 Oxidized [2Fe-2S] ferredoxin + H2O [EC 1.14.15.39, 1.14.13.106]. Catalysed by epi-isozizaene 5-monooxygenase / beta-farnesene synthase (CYP170A, K12645).
Links (5R)-Albaflavenol and Albaflavenone. Reaction R08854: (5R)-Albaflavenol + 2 Reduced [2Fe-2S] ferredoxin + 2 H+ + Oxygen <=> Albaflavenone + 2 Oxidized [2Fe-2S] ferredoxin + 2 H2O [EC 1.14.15.39, 1.14.13.106]. Catalysed by epi-isozizaene 5-monooxygenase / beta-farnesene synthase (CYP170A, K12645).
trans,trans-Farnesyl diphosphate <=> (E)-alpha-Bisabolene. Reaction R08370: trans,trans-Farnesyl diphosphate <=> (E)-alpha-Bisabolene + Diphosphate [EC 4.2.3.38]. Catalysed by alpha-bisabolene synthase (K14177).
trans,trans-Farnesyl diphosphate <=> gamma-Humulene. Reaction R08540: trans,trans-Farnesyl diphosphate <=> gamma-Humulene + Diphosphate [EC 4.2.3.56]. Catalysed by gamma-humulene synthase (AG5, K14186).
